Type: synthetic organic

Targets:
M1 receptor [CHRM1] (agonist; human)
M2 receptor [CHRM2] (agonist, non-selective; pKd 8.8; human; PMID 14722259)
M3 receptor [CHRM3] (agonist; human)
M4 receptor [CHRM4] (agonist; pKd 8.2; human; PMID 14722259)
M5 receptor [CHRM5] (agonist; human)

Ligand: [3H]acetylcholine